Organism: Homo sapiens
Source: miRTarBase
Content: experimentally tested microRNA to target interactions; genes are those of the organism named

Weak evidence from HITS-CLIP, PMID 19536157 (13):
- ATF5 (activating transcription factor 5)
- CACNB1 (calcium voltage-gated channel auxiliary subunit beta 1)
- DPYSL5 (dihydropyrimidinase like 5)
- GIGYF1 (GRB10 interacting GYF protein 1)
- ICOSLG (inducible T cell costimulator ligand)
- ING5 (inhibitor of growth family member 5)
- MAP2K6 (mitogen-activated protein kinase kinase 6)
- NTN1 (netrin 1)
- PEA15 (proliferation and apoptosis adaptor protein 15)
- SCN7A (sodium voltage-gated channel alpha subunit 7)
- SLC2A8 (solute carrier family 2 member 8)
- VTA1 (vesicle trafficking 1)
- VWA2 (von Willebrand factor A domain containing 2)

Weak evidence from HITS-CLIP, PMID 23313552 (3):
TNFRSF10B, PARP2, SCAI

Weak evidence from HITS-CLIP, PMID 23824327 (23):
HMGA1, STX1B, FCHSD1, NEXMIF, REEP2, SIX5, RHOG, XKR4, SH3PXD2A, OPALIN, MEIOC, PRKAG1, S1PR3, TYW3, ASGR2, RPL18A, UBE2J1, PRSS38, NOX5, MSANTD4, RXRB, LRRC3C, SIRPA

Weak evidence from HITS-CLIP, PMID 24906430 (1):
REXO2

Weak evidence from HITS-CLIP, PMID 28735896 (2):
- TEX22 (testis expressed 22)
- MMP17 (matrix metallopeptidase 17)

Weak evidence from PAR-CLIP, PMID 20371350 (11):
- CENPP (centromere protein P)
- FAM53C (family with sequence similarity 53 member C)
- GALNT8 (polypeptide N-acetylgalactosaminyltransferase 8)
- METTL21A (methyltransferase 21A, HSPA lysine)
- PARP16 (poly(ADP-ribose) polymerase family member 16)
- PPP3CB (protein phosphatase 3 catalytic subunit beta)
- PTP4A1 (protein tyrosine phosphatase 4A1)
- REST (RE1 silencing transcription factor)
- RPL7L1 (ribosomal protein L7 like 1)
- TMBIM4 (transmembrane BAX inhibitor motif containing 4)
- ZNF85 (zinc finger protein 85)

Weak evidence from PAR-CLIP, PMID 21572407 (4):
- FBXO28 (F-box protein 28)
- PTPDC1 (protein tyrosine phosphatase domain containing 1)
- TVP23B (trans-golgi network vesicle protein 23 homolog B)
- TVP23C (trans-golgi network vesicle protein 23 homolog C)

Weak evidence from PAR-CLIP, PMID 22012620 (6):
BCL2L2, LONRF2, SELENOS, SLC8A3, TAF1D, TSLP

Weak evidence from PAR-CLIP, PMID 22291592 (1):
- CLXN (calaxin)

Weak evidence from PAR-CLIP, PMID 23446348 (6):
- MOB4 (MOB family member 4, phocein)
- HSPE1-MOB4 (HSPE1-MOB4 readthrough)
- STX17 (syntaxin 17)
- STMN1 (stathmin 1)
- SMC1A (structural maintenance of chromosomes 1A)
- YWHAZ (tyrosine 3-monooxygenase/tryptophan 5-monooxygenase activation protein zeta)

Weak evidence from PAR-CLIP, PMID 23592263 (2):
- TNFSF9 (TNF superfamily member 9)
- STARD7 (StAR related lipid transfer domain containing 7)

Weak evidence from PAR-CLIP, PMID 23708386 (1):
OTUB2

Weak evidence from PAR-CLIP, PMID 24398324 (1):
ABCF2

Weak evidence from PAR-CLIP, PMID 26701625 (2):
ARGLU1, CCNB1IP1

Weak evidence from PAR-CLIP, PMID 27292025 (1):
- TLN1 (talin 1)

microRNA: hsa-miR-6769a-3p
